Enzyme: scyllo-inositol 2-dehydrogenase (NAD+)
EC 1.1.1.370
Class: Oxidoreductases > Acting on the CH-OH group of donors > With NAD+ or NADP+ as acceptor
Systematic name: scyllo-inositol:NAD+ 2-oxidoreductase
Also called: iolX (gene name)

## Reaction
- scyllo-inositol + NAD+ = 2,4,6/3,5-pentahydroxycyclohexanone + NADH + H+

## Reactions in KEGG
- scyllo-Inositol + NAD+ <=> 2,4,6/3,5-Pentahydroxycyclohexanone + NADH + H+ (R09953)

## Substrates
- scyllo-inositol; NAD+

## Products
- 2,4,6/3,5-pentahydroxycyclohexanone; NADH; H+

## Pathways
- Inositol phosphate metabolism (map00562)
- Metabolic pathways (map01100)
- Microbial metabolism in diverse environments (map01120)

## Comment
- The enzyme, found in the bacterium Bacillus subtilis, has no activity with NADP+ [cf. EC 1.1.1.371, scyllo-inositol 2-dehydrogenase (NADP+)]. It is part of a scyllo-inositol degradation pathway leading to acetyl-CoA.

## Orthologs
- scyllo-inositol 2-dehydrogenase (NAD+) (iolX, K16043)

## History
- EC 1.1.1.370 created 2014

## References
- Morinaga T et al. Identification of two scyllo-inositol dehydrogenases in Bacillus subtilis. Microbiology 156:1538-46 (2010) PMID:20133360
